Organism: Pelobacter propionicus (strain DSM 2379 / NBRC 103807 / OttBd1)

Sub-pathway: malonyl-CoA from acetyl-CoA
Step 1 of 1: Acetyl-coenzyme A carboxylase carboxyl transferase subunit beta, gene accD (Ppro_1161), UniProt A1AN64, EC 2.1.3.15
  N(6)-carboxybiotinyl-L-lysyl-[protein] + acetyl-CoA = N(6)-biotinyl-L-lysyl-[protein] + malonyl-CoA [RHEA:54728]
  Cofactors: Zn(2+)
  Location: Cytoplasm
  Evidence for the pathway: by sequence model

Pathway: malonyl-CoA biosynthesis (lipid metabolism) in Pelobacter propionicus (strain DSM 2379 / NBRC 103807 / OttBd1).
